methyl parathion degradation

Organisms with evidence: Plesiomonas sp. M6, Pseudomonas putida, Pseudomonas sp. A3, Pseudomonas sp. WBC-3
Source: MetaCyc

Identifier: PWY-5489
Pathway class: Aromatic Compound Degradation
Expected taxonomic range: Bacteria
References: PMID 16039612, 10394616, 7704828, 1157204

Summary:
General Background

Organophosphate pesticides such as parathion and methyl parathionhave been used extensively as insecticides, fungicides, and herbicides. Methyl parathion is used primarily to kill insects on farm crops, especially cotton. It can no longer be used on food crops commonly consumed by children. Methyl parathion is a cholinesterase inhibitor, and exposure to very high levels for a short period in air or water may cause death. Changes in mental state may last several months after exposure has ended. EPA regulations allow 0.002 mg/L of methyl parathion in drinking water.

About This Pathway

A few organisms can degrade methyl-parathion and completely mineralize it. A Pseudomonas putida strain has been documented to degrade both both methyl parathion as a sole carbon and phosphorus source [PMID 7704828]. This organism hydrolyzed methyl-parathion to 4-nitrophenol, which was subsequently degraded via hydroquinone and 1,2,4-benzenetriol to maleyl-acetate. A Pseudomonas strain designated Pseudomonas sp. A3 can use methyl-parathion as a sole carbon, energy, and phosphorus source [PMID 10394616]. The 4-nitrophenol provided carbon and energy, while the other cleavage product, dimethylthiophosphate, was used as a phosphorus source.

Pseudomonas sp. WBC-3 can utilize methyl-parathion as a sole carbon, energy, and nitrogen source [PMID 16039612]. The genes encoding the required enzymes are carried on a 70 kb plasmid designated pZWL0. The mpd gene encoding the methyl-parathion hydrolyzing enzyme has been cloned from this organism and succssfully expressed in Escherichia coli. Interestingly, this gene is completely different from the opd genes encoding parathion hydrolases.

The key enzyme in methyl-parathion degradation is methyl-parathion hydrolase, which has been described in a variety of bacteria.

Unlike the organisms mentioned above, an organism identified as Plesiomonas sp. M6 is able to hydrolyze methyl-parathion to p-nitrophenol, but is not able to degrade p-nitrophenol further. The gene encoding the methyl-parathion hydrolyzing enzyme in this organism has been cloned and succssfully expressed in Escherichia coli [PMID 1157204]. It is almost identical to the plasmid-borne mpd gene cloned from Pseudomonas sp. WBC-3, but is located on the chromosome.

According to at least one publication, dimethylthiophosphate is degraded to methane, phosphate and sulfate, enabling the organism to utilze methyl parathion as the sole phosphorus source [PMID 10394616]. The exact path for this degradation is not known.

Reaction steps:
1. methyl parathion + H2O => 4-nitrophenol + dimethylthiophosphate + 2 H+ (EC 3.1.8.1; RXN-8743)
   enzyme: methyl parathion hydrolase [Lactobacillus brevis], encoded by opdB (C0K3M4)
   enzyme: methyl parathion hydrolase [Pseudomonas sp. WBC-3], encoded by mpd (Q841S6)
   enzyme: methyl parathion hydrolase [Cupriavidus sp. DT-1], encoded by mpd (I6W7X8)

Genes (2): opdB, mpd
